PTPN22 (Homo sapiens): relations recorded in Comparative Toxicogenomics Database

PTPN22 is affected by 17beta-estradiol [PMID 22574217]; Arsenic [PMID 25304211]; S-(1,2-dichlorovinyl)-L-cysteine [PMID 35811015]; Zinc deficiency [PMID 18593933]; all-trans-retinoic acid [PMID 33167477]; amphotericin B [PMID 28534445]; benzene [PMID 19162166]; benzo[a]pyrene [PMID 21569818, 22316170, 27901495]; capsaicin [PMID 36044967]; clorgyline [PMID 19691856]; ethyl methanesulfonate [PMID 23649840]; folic acid [PMID 34742744]; formaldehyde [PMID 23649840]; hydrogen peroxide [PMID 18951874]; irinotecan [PMID 15956246]; lipopolysaccharide [PMID 35811015]; methyl methanesulfonate [PMID 23649840]; nickel atom [PMID 14575637, 24768652]; sodium arsenite [PMID 17879257]; succimer [PMID 26378955]; sulforaphane [PMID 26833863]; temozolomide [PMID 31758290]; titanium dioxide [PMID 23557971, 34973136]; trichostatin A [PMID 14575637].